Ortholog: DNA polymerase bacteriophage-type
KEGG ortholog K02334
Symbol: dpo
EC: 2.7.7.7

Functional classification:
- KEGG Orthology (KO) > Not Included in Pathway or Brite > Unclassified: metabolism > Enzymes with EC numbers
- Enzymes > 2. Transferases > 2.7  Transferring phosphorus-containing groups > 2.7.7  Nucleotidyltransferases > 2.7.7.7  DNA-directed DNA polymerase
- DNA polymerases [br01612.html] > DNA polymerases in prokaryotes, eukaryotes and viruses

Cross-references:
- COG: COG1573
- GO: 0003887
